Organism: Escherichia coli
Category: Metabolic

## Description
The name of this metabolic pathway is derived from the citric acid (a tricarboxylic acid, often called citrate, as the ionized form predominates at biological pH[6]) that is consumed and then regenerated by this sequence of reactions to complete the cycle. The cycle consumes acetate (in the form of acetyl-CoA) and water, reduces NAD+ to NADH, releasing carbon dioxide. The NADH generated by the citric acid cycle is fed into the oxidative phosphorylation (electron transport) pathway. The net result of these two closely linked pathways is the oxidation of nutrients to produce usable chemical energy in the form of ATP.

## Compounds and other labels in the diagram
1-Methylhistidine

Pathway: TCA (PW124445)